Pathway: S-adenosylmethioninamine biosynthesis
Organism: Thermoanaerobacter pseudethanolicus (strain ATCC 33223 / 39E) (Clostridium thermohydrosulfuricum)

Class: Amine and polyamine biosynthesis

Sub-pathway: S-adenosylmethioninamine from S-adenosyl-L-methionine
Step 1 of 1: S-adenosylmethionine decarboxylase proenzyme, gene speH (Teth39_1171), UniProt B0K9L2, EC 4.1.1.50
  S-adenosyl-L-methionine + H(+) = S-adenosyl 3-(methylsulfanyl)propylamine + CO2 [RHEA:15981]
  Cofactors: pyruvate
  Function: Catalyzes the decarboxylation of S-adenosylmethionine to S-adenosylmethioninamine (dcAdoMet), the propylamine donor required for the synthesis of the polyamines spermine and spermidine from the diamine putrescine.
  Evidence for the pathway: by sequence model
